MNXR192569: Demand for D-Galactosamine

Reaction: D-galactosamine [side 1] = D-galactosamine [side 2]
Mass and charge balanced. Transport between compartments.

The same reaction in each source database:
- BiGG DM_galam_c (Demand for D-Galactosamine): D Galactosamine C6H13NO5 [model boundary] = D Galactosamine C6H13NO5 [cytosol]
- BiGG EX_galam_e (D Galactosamine exchange): D Galactosamine C6H13NO5 [model boundary] = D Galactosamine C6H13NO5 [extracellular]
- BiGG GALAMtex (D Galactosamine transport transport via diffusion extracellular to periplasm): D Galactosamine C6H13NO5 [periplasm] = D Galactosamine C6H13NO5 [extracellular]
- BiGG GALAMtr (Galactosamine Import): D Galactosamine C6H13NO5 [cytosol] = D Galactosamine C6H13NO5 [extracellular]
- ModelSEED rxn29469 (TRANS-RXNAVI-26433.ce.brachyexp.GALACTOSAMINE_GALACTOSAMINE): D-Chondrosamine [outside] = D-Chondrosamine [inside]
- VMH GALAMtr: D-Galactosamine [extracellular] => D-Galactosamine [cytosol]
